Pathway: tetrahydrofolate interconversion
Organism: Neisseria meningitidis serogroup B (strain ATCC BAA-335 / MC58)

Class: One-carbon metabolism

Member: Formate--tetrahydrofolate ligase, gene fhs (NMB1839), UniProt Q9JXY2, EC 6.3.4.3
  (6S)-5,6,7,8-tetrahydrofolate + formate + ATP = (6R)-10-formyltetrahydrofolate + ADP + phosphate [RHEA:20221]
  Evidence for the pathway: by sequence model
Member: Bifunctional protein FolD, gene folD (NMB2077), UniProt P0C277, EC 1.5.1.5, 3.5.4.9
  (6R)-5,10-methylene-5,6,7,8-tetrahydrofolate + NADP(+) = (6R)-5,10-methenyltetrahydrofolate + NADPH [RHEA:22812]
  (6R)-5,10-methenyltetrahydrofolate + H2O = (6R)-10-formyltetrahydrofolate + H(+) [RHEA:23700]
  Evidence for the pathway: by sequence model
Member: Serine hydroxymethyltransferase, gene glyA (NMB1055), UniProt P56990, EC 2.1.2.1
  (6R)-5,10-methylene-5,6,7,8-tetrahydrofolate + glycine + H2O = (6S)-5,6,7,8-tetrahydrofolate + L-serine [RHEA:15481]
  Cofactors: pyridoxal 5'-phosphate
  Location: Cytoplasm
  Function: Catalyzes the reversible interconversion of serine and glycine with tetrahydrofolate (THF) serving as the one-carbon carrier. This reaction serves as the major source of one-carbon groups required for the biosynthesis of purines, thymidylate, methionine, and other important biomolecules. Also exhibits THF-independent aldolase activity toward beta-hydroxyamino acids, producing glycine and aldehydes, via a retro-aldol mechanism.
  Evidence for the pathway: by sequence model
Member: 5,10-methylenetetrahydrofolate reductase, gene metF (NMB0943), UniProt Q9JZQ3, EC 1.5.1.54
  (6R)-5,10-methylene-5,6,7,8-tetrahydrofolate + NADH + H(+) => (6S)-5-methyl-5,6,7,8-tetrahydrofolate + NAD(+) [RHEA:19821]
  Cofactors: FAD
  Function: Catalyzes the NADH-dependent reduction of 5,10-methylenetetrahydrofolate to 5-methyltetrahydrofolate. Is required to provide the methyl group necessary for methionine synthetase to convert homocysteine to methionine; the methyl group is given by 5-methyltetrahydrofolate.
